Compound: D-Ribose 5-phosphate
KEGG compound C00117
Also called: Ribose 5-phosphate

Properties:
* Formula: C5H11O8P
* Exact mass: 230.0192
* Mol weight: 230.11

Reactions:
* AMP + H2O <=> Adenine + D-Ribose 5-phosphate (R00182, EC 3.2.2.4)
* CMP + H2O <=> Cytosine + D-Ribose 5-phosphate (R00510, EC 3.2.2.10)
* ATP + D-Ribose 5-phosphate <=> AMP + 5-Phospho-alpha-D-ribose 1-diphosphate (R01049, EC 2.7.6.1)
* ATP + D-Ribose 5-phosphate <=> ADP + D-Ribose 1,5-bisphosphate (R01050, EC 2.7.1.18)
* ATP + D-Ribose <=> ADP + D-Ribose 5-phosphate (R01051, EC 2.7.1.15)
* ADP + D-Ribose 5-phosphate <=> Orthophosphate + ADP-ribose (R01052, EC 2.7.7.35)
* ATP + D-Ribose 5-phosphate + Ammonia <=> ADP + Orthophosphate + 5-Phosphoribosylamine (R01053, EC 6.3.4.7)
* ADP-ribose + H2O <=> AMP + D-Ribose 5-phosphate (R01054, EC 3.6.1.13, 3.6.1.21)
* Uracil + D-Ribose 5-phosphate <=> Pseudouridine 5'-phosphate + H2O (R01055, EC 4.2.1.70)
* D-Ribose 5-phosphate <=> D-Ribulose 5-phosphate (R01056, EC 5.3.1.6)
* alpha-D-Ribose 1-phosphate <=> D-Ribose 5-phosphate (R01057, EC 5.4.2.2, 5.4.2.7)
* IMP + H2O <=> Hypoxanthine + D-Ribose 5-phosphate (R01128, EC 3.2.2.12)
* Nicotinamide D-ribonucleotide + H2O <=> Nicotinamide + D-Ribose 5-phosphate (R01270, EC 3.2.2.14)
* Sedoheptulose 7-phosphate + D-Glyceraldehyde 3-phosphate <=> D-Ribose 5-phosphate + D-Xylulose 5-phosphate (R01641, EC 2.2.1.1)
* Pyrimidine 5'-nucleotide + H2O <=> Pyrimidine + D-Ribose 5-phosphate + H+ (R02171, EC 3.2.2.10)
* Acetoin + D-Ribose 5-phosphate <=> Acetaldehyde + 1-Deoxy-D-altro-heptulose 7-phosphate (R02345, EC 2.2.1.4)
* Aminofructose 6-phosphate + D-Ribose 5-phosphate <=> Iminoerythrose 4-phosphate + Sedoheptulose 7-phosphate (R06590, EC 2.2.1.1)
* Sedoheptulose 7-phosphate + Thiamin diphosphate <=> alpha,beta-Dihydroxyethyl-TPP + D-Ribose 5-phosphate (R06863, EC 2.2.1.1)
* D-Ribose 5-phosphate + D-Glyceraldehyde 3-phosphate + Ammonia <=> Pyridoxal phosphate + 4 H2O + Orthophosphate (R10088, EC 4.3.3.6)
* D-Ribose 5-phosphate + D-Glyceraldehyde 3-phosphate + L-Glutamine <=> Pyridoxal phosphate + L-Glutamate + 3 H2O + Orthophosphate (R10089, EC 4.3.3.6)
* D-Ribose 2,5-bisphosphate + H2O <=> D-Ribose 5-phosphate + Orthophosphate (R10973, EC 3.1.4.57)
* ATP + D-Ribose 5-phosphate <=> Diphosphate + ADP-ribose (R11553, EC 2.7.7.96)
* UMP + H2O <=> Uracil + D-Ribose 5-phosphate (R12955, EC 3.2.2.10)

Pathways:
* Pentose phosphate pathway (map00030)
* Purine metabolism (map00230)
* Phosphonate and phosphinate metabolism (map00440)
* Carbon fixation in photosynthetic organisms (map00710)
* Vitamin B6 metabolism (map00750)
* Metabolic pathways (map01100)
* Biosynthesis of secondary metabolites (map01110)
* Microbial metabolism in diverse environments (map01120)
* Carbon metabolism (map01200)
* Biosynthesis of amino acids (map01230)
* Biosynthesis of cofactors (map01240)
* Thyroid hormone synthesis (map04918)

Modules:
* Pentose phosphate pathway (Pentose phosphate cycle) (M00004)
* PRPP biosynthesis, ribose-5P => PRPP (M00005)
* Pentose phosphate pathway, non-oxidative phase, fructose-6P => ribose-5P (M00007)
* Reductive pentose phosphate cycle (Calvin cycle) (M00165)
* Pentose phosphate pathway, archaea, fructose-6P => ribose-5P (M00580)
* Pyridoxal phosphate biosynthesis, R5P + glyceraldehyde-3P + glutamine => pyridoxal-P (M00916)

Cross-references:
* CAS: 4300-28-1
* PubChem: 3417
* KNApSAcK: C00007473
* PDB-CCD: HSX[PDBj] RP5[PDBj]
* NIKKAJI: J205.693C
